mouse Dixdc1-Wnt signaling
Organism: Mus musculus
Type: Gene Ontology causal activity model

Steps, upstream to downstream:
1. protein binding, enabled by Dixdc1 [PMID 21189423]
   input: Dvl1 [PMID 21189423]
   occurs in: cytosol [PMID 21189423]
   directly positively regulates (+) step 3 (Dvl1 activity) [PMID 21189423]
2. activity of Wnt3a [PMID 21189423]
   part of: canonical Wnt signaling pathway [PMID 21189423]
   is causally upstream of step 3 (Dvl1 activity) [PMID 21189423]
3. activity of Dvl1 [PMID 21189423]
   occurs in: cytosol [PMID 21189423]
   part of: canonical Wnt signaling pathway [PMID 21189423]

Gene products: Dixdc1, Dvl1, Wnt3a